Equation: tetracenomycin F1 + O2 = tetracenomycin D3 + H2O + H(+)
Left side:
- tetracenomycin F1 [tetracenomycin F1(1−)]: CHEBI:74931; formula C20H13O7, charge -1; SMILES Cc1c(C(=O)[O-])c(O)cc2cc3c(c(O)c12)C(=O)c1c(O)cc(O)cc1C3
- O2 [dioxygen]: CHEBI:15379; formula O2, charge 0; SMILES O=O
Right side:
- tetracenomycin D3 [tetracenomycin D3(2−)]: CHEBI:77990; formula C20H10O8, charge -2; SMILES Cc1c(C(=O)[O-])c(O)cc2cc3c(c(O)c12)C(=O)c1c(O)cc([O-])cc1C3=O
- H2O [water]: CHEBI:15377; formula H2O, charge 0; SMILES O
- H(+) [hydron]: CHEBI:15378; formula H, charge 1; SMILES [H+]
Reaction SMILES (left to right): CC1=C(C(=O)[O-])C(O)=C/C2=C\C3=C(C(=O)C4=C(\C=C(O)\C=C/4O)C3)/C(O)=C\12.O=O>>CC1=C(C(=O)[O-])C(O)=C/C2=C\C3=C(C(=O)C4=C(\C=C([O-])\C=C/4O)C3=O)/C(O)=C\12.[H]O[H].[H+]
Status: approved, chemically balanced.

Enzymes curated in Swiss-Prot (1 proteins, 1 organisms):
- Streptomyces glaucescens: tcmH (P39889; experimental; PMID:8329392)

Literature: PMID:8329392

Enzyme classification: EC 1.13.12.21, tetracenomycin-F1 monooxygenase
Cross-references: MetaCyc RXN-14695
Rhea entry RHEA:37447.
